L-leucine biosynthesis in Bradyrhizobium diazoefficiens (strain JCM 10833 / BCRC 13528 / IAM 13628 / NBRC 14792 / USDA 110)

Class: Amino-acid biosynthesis

Sub-pathway: L-leucine from 3-methyl-2-oxobutanoate
Step 1 of 4: 2-isopropylmalate synthase, gene leuA (bll6435), UniProt Q89GB0, EC 2.3.3.13
  3-methyl-2-oxobutanoate + acetyl-CoA + H2O = (2S)-2-isopropylmalate + CoA + H(+) [RHEA:21524]
  Cofactors: Mn(2+)
  Location: Cytoplasm
  Function: Catalyzes the condensation of the acetyl group of acetyl-CoA with 3-methyl-2-oxobutanoate (2-ketoisovalerate) to form 3-carboxy-3-hydroxy-4-methylpentanoate (2-isopropylmalate).
  Evidence for the pathway: by sequence model
Step 2 of 4: 3-isopropylmalate dehydratase large subunit 1, gene leuC1 (bll0416), UniProt Q89X98, EC 4.2.1.33
  (2R,3S)-3-isopropylmalate = (2S)-2-isopropylmalate [RHEA:32287]
  Cofactors: [4Fe-4S] cluster
  Evidence for the pathway: by sequence model
Step 2 of 4: 3-isopropylmalate dehydratase large subunit 2, gene leuC2 (blr0488), UniProt Q89X34, EC 4.2.1.33
  (2R,3S)-3-isopropylmalate = (2S)-2-isopropylmalate [RHEA:32287]
  Cofactors: [4Fe-4S] cluster
  Function: Catalyzes the isomerization between 2-isopropylmalate and 3-isopropylmalate, via the formation of 2-isopropylmaleate.
  Evidence for the pathway: by sequence model
Step 2 of 4: 3-isopropylmalate dehydratase small subunit, gene leuD (blr0495), UniProt Q89X27, EC 4.2.1.33
  (2R,3S)-3-isopropylmalate = (2S)-2-isopropylmalate [RHEA:32287]
  Function: Catalyzes the isomerization between 2-isopropylmalate and 3-isopropylmalate, via the formation of 2-isopropylmaleate.
  Evidence for the pathway: by sequence model
Step 3 of 4: 3-isopropylmalate dehydrogenase 1, gene leuB1 (bll0414), UniProt Q89XA0, EC 1.1.1.85
  (2R,3S)-3-isopropylmalate + NAD(+) = 4-methyl-2-oxopentanoate + CO2 + NADH [RHEA:32271]
  Cofactors: Mg(2+), Mn(2+)
  Location: Cytoplasm
  Function: Catalyzes the oxidation of 3-carboxy-2-hydroxy-4-methylpentanoate (3-isopropylmalate) to 3-carboxy-4-methyl-2-oxopentanoate. The product decarboxylates to 4-methyl-2 oxopentanoate.
  Evidence for the pathway: by sequence model
Step 3 of 4: 3-isopropylmalate dehydrogenase 2, gene leuB2 (bll0504), UniProt Q89X19, EC 1.1.1.85
  (2R,3S)-3-isopropylmalate + NAD(+) = 4-methyl-2-oxopentanoate + CO2 + NADH [RHEA:32271]
  Cofactors: Mg(2+), Mn(2+)
  Location: Cytoplasm
  Evidence for the pathway: by sequence model
